MNXR170743: reaction in the MetaNetX namespace

Reaction: N-hexadecanoylethanolamine + a 1,2-diacyl-sn-glycero-3-phosphate + H(+) = N-hexadecanoyl-1,2-diacyl-sn-glycero-3-phosphoethanolamine + H2O
Mass and charge balanced.
Compounds:
- N-hexadecanoylethanolamine (MNXM107548; chebi:71464), C18H37NO2, charge 0, SMILES CCCCCCCCCCCCCCCC(=O)NCCO
- a 1,2-diacyl-sn-glycero-3-phosphate (MNXM1364417; chebi:58608), C5H5O8P*2, charge -2, SMILES [*]C(=O)OC[C@H](COP(=O)([O-])[O-])OC([*])=O
- H(+) (MNXM1; mnx:PROTON), H, charge 1, SMILES [H+]
- N-hexadecanoyl-1,2-diacyl-sn-glycero-3-phosphoethanolamine (MNXM158598; chebi:78085), C23H41NO9P*2, charge -1, SMILES [*]C(=O)OC[C@H](COP(=O)([O-])OCCNC(=O)CCCCCCCCCCCCCCC)OC([*])=O
- H2O (WATER; mnx:WATER), H2O, charge 0, SMILES [H]O[H]

The same reaction in each source database:
- Rhea 56544: N-hexadecanoyl-1,2-diacyl-sn-glycero-3-phosphoethanolamine + H2O = N-hexadecanoylethanolamine + a 1,2-diacyl-sn-glycero-3-phosphate + H(+)
